# ylbD to ylbE operon

Organism: Bacillus subtilis 168
Source: SubtiWiki

Genes in order:
1. ylbD (BSU_14970): spore coat protein
2. ylbE (BSU_14980): unknown

Activated by: gerE
Sigma factor: sigK
